Organism: Thermotoga lettingae TMO
Source: RegPrecise 3
Regulator type: RNA regulatory element
Size: 6 genes in 2 operons
Method: comparative genomics reconstruction; positions are relative to the first gene's start codon

Regulated operons:
- thi4-thiC-TM0789-thiDN. Element: CTTTCTCCATGGGGA... at -163 (score 77.5). Genes: thi4 (Tlet_1750): Thiazole synthase Thi4; thiC (Tlet_1751): Thiamin biosynthesis protein ThiC; TM0789 (Tlet_1752): Xylose isomerase domain-containing protein; thiDN (Tlet_1753): Phosphomethylpyrimidine kinase (EC 2.7.4.7) / Thiamin-phosphate synthase ThiN (EC 2.5.1.3).
- thiB-thiP. Element: TATTTGTGCAGGGGA... at -153 (score 73.5). Genes: thiB (Tlet_1299): Thiamin ABC transporter, substrate-binding component; thiP (Tlet_1300): Thiamin ABC transporter, transmembrane component.

Regulon: TPP regulon
Biological process: Thiamine biosynthesis
Effector: Thiamine pyrophosphate
Regulator family: RF00059
Regulog: TPP - Thermotogales
